Organism: Homo sapiens
Source: HGNC, mainclass

Members (5):
NCAPD3, NCAPG2, NCAPH2, SMC2, SMC4

Category: Condensin II subunits